Equation: RNA(n) + ATP = RNA(n)-3'-adenine ribonucleotide + diphosphate
Left side:
- RNA(n): POLYMER:14527; formula H2O(C5H7O6PR)n, charge (0)(-1)n; polymer of CHEBI:140395
- ATP [ATP(4−)]: CHEBI:30616; formula C10H12N5O13P3, charge -4; SMILES Nc1ncnc2c1ncn2[C@@H]1O[C@H](COP(=O)([O-])OP(=O)([O-])OP(=O)([O-])[O-])[C@@H](O)[C@H]1O
Right side:
- RNA(n)-3'-adenine ribonucleotide: POLYMER:17347; formula C10H13N5O7P(C5H7O6PR)n, charge (-1)(-1)n; polymer of CHEBI:173115
- diphosphate [diphosphate(3−)]: CHEBI:33019; formula HO7P2, charge -3; SMILES O=P([O-])([O-])OP(=O)([O-])O
Status: approved, chemically balanced.

Enzymes curated in Swiss-Prot (143 proteins, 94 organisms):
- Arabidopsis thaliana (Mouse-ear cress): PAPS2 (O82312; experimental; PMID:15297145); PAPS3 (Q56XM9; experimental; PMID:15297145); PAPS4 (Q8VYW1; experimental; PMID:15297145); PAPS1 (Q9LMT2; experimental; PMID:15297145)
- Bos taurus (Bovine): PAPOLA (P25500; physiological direction left-to-right; experimental; PMID:15328606, PMID:8665867, PMID:9463383); TUT1 (Q1JPD6; by similarity); TENT5B (Q29RH2; physiological direction left-to-right; by similarity); TENT2 (Q2HJ44; by similarity)
- Caenorhabditis elegans: gld-4 (G5EFL0; experimental; PMID:19339688); gld-2 (O17087; physiological direction left-to-right; experimental; PMID:12239571)
- Drosophila melanogaster (Fruit fly): MTPAP (O46102; by similarity); Trf4-1 (Q7KVS9; experimental; PMID:18765642); Gld2 (Q9VD44; physiological direction left-to-right; experimental; PMID:18780789); wisp (Q9VYS4; experimental; PMID:18434412)
- Escherichia coli (strain K12): pcnB (P0ABF1; experimental; PMID:1438224)
- Homo sapiens (Human): PAPOLA (P51003; physiological direction left-to-right; experimental; PMID:19224921, PMID:8302877); TENT5C (Q5VWP2; physiological direction left-to-right; experimental; PMID:28931820, PMID:32009146, PMID:34048638); TENT4A (Q5XG87; by similarity); TENT2 (Q6PIY7; experimental; PMID:15070731, PMID:23200856, PMID:31792053); TENT4B (Q8NDF8; experimental; PMID:21788334); TENT5D (Q8NEK8; physiological direction left-to-right; experimental; PMID:28931820, PMID:32433990); TENT5B (Q96A09; physiological direction left-to-right; experimental; PMID:32009146, PMID:34048638); TENT5A (Q96IP4; physiological direction left-to-right; experimental; PMID:33882302); PAPOLG (Q9BWT3; experimental; PMID:11287430, PMID:11431479, PMID:11463842); TUT1 (Q9H6E5; experimental; PMID:18288197, PMID:21102410, PMID:28589955); PAPOLB (Q9NRJ5; by similarity); MTPAP (Q9NVV4; experimental; PMID:20970105, PMID:21292163)
- Mus musculus (Mouse): Tent5a (D3Z5S8; physiological direction left-to-right; experimental; PMID:33882302); Tent5c (Q5SSF7; physiological direction left-to-right; experimental; PMID:34048638); Papola (Q61183; physiological direction left-to-right; experimental; PMID:18084034, PMID:18281463); Tent4b (Q68ED3; by similarity); Tent4a (Q6PB75; by similarity); Papolg (Q6PCL9); Tent5b (Q8C152; physiological direction left-to-right; by similarity); Tut1 (Q8R3F9; by similarity); Tent2 (Q91YI6; experimental; PMID:15070731); Mtpap (Q9D0D3); Papolb (Q9WVP6; by similarity)
- Saccharomyces cerevisiae (strain ATCC 204508 / S288c) (Baker's yeast): PAP1 (P29468; experimental; PMID:17850751, PMID:18537269); TRF5 (P48561; by similarity); PAP2 (P53632; experimental; PMID:20696927)
- Schizosaccharomyces pombe (strain 972 / ATCC 24843) (Fission yeast): cid11 (O74326); cid12 (O74518); pla1 (Q10295; physiological direction left-to-right; experimental; PMID:8692700); cid13 (Q9UT49; physiological direction left-to-right; experimental; PMID:12062100); cid14 (Q9UTN3; physiological direction left-to-right; curator inference; PMID:16478992)
- Sindbis virus (SINV): (P03317; experimental; PMID:17005674)
- Xenopus laevis (African clawed frog): papola-a (P51004; physiological direction left-to-right; by similarity); papola-b (P51005; physiological direction left-to-right; by similarity); (P51006; physiological direction left-to-right; experimental; PMID:7862135); tent2-a (Q641A1; experimental; PMID:15987818); tent2-b (Q6DFA8; experimental; PMID:15987818)
- Acanthamoeba polyphaga mimivirus (APMV): MIMI_R341 (Q5UQS6)
- African swine fever virus (isolate Pig/Kenya/KEN-50/1950) (ASFV): Ken-079 (P0C9D5)
- African swine fever virus (isolate Tick/Malawi/Lil 20-1/1983) (ASFV): Mal-075 (P0C9D2)
- African swine fever virus (isolate Tick/South Africa/Pretoriuskop Pr4/1996) (ASFV): Pret-079 (P0C9D3)
- African swine fever virus (isolate Warthog/Namibia/Wart80/1980) (ASFV): War-077 (P0C9D4)
- African swine fever virus (strain Badajoz 1971 Vero-adapted) (Ba71V) (ASFV): Ba71V-067 (Q65159)
- Ailuropoda melanoleuca (Giant panda): TUT1 (D2HS90; by similarity)
- Alphavirus salmon subtype 1 (SAV1) (Salmon pancreas disease virus subtype 1): (Q8JJX1; by similarity)
- Alphavirus salmon subtype 2 (SAV2) (Sleeping disease virus): (Q8QL53; by similarity)
- Aura virus (AURAV): (Q86924; by similarity)
- Barmah forest virus (BFV): (P87515; by similarity)
- Bebaru virus (BEBV): (H6STZ4; by similarity)
- Buggy Creek virus (BUGCV): (H6STZ6; by similarity)
- Camelpox virus (strain CMS): OPG063 (Q8QQ67; by similarity)
- Camelpox virus (strain M-96): OPG063 (Q8V2W4; by similarity)
- Canarypox virus (CNPV): PAPL (Q6VZL8)
- Candida albicans (strain SC5314 / ATCC MYA-2876) (Yeast): PAPALPHA (O42617); PAPA (Q9UW26)
- Chikungunya virus (strain 37997) (CHIKV): (Q5XXP4; by similarity)
- Chikungunya virus (strain S27-African prototype) (CHIKV): (Q8JUX6; by similarity)
- Cowpox virus (strain Brighton Red) (CPV): OPG063 (Q8QMZ9; by similarity)
- Cowpox virus (strain GRI-90 / Grishak) (CPV): OPG063 (Q80E12; by similarity)
- Cryptococcus deneoformans (strain JEC21 / ATCC MYA-565) (Cryptococcus neoformans var. neoformans serotype D): CID14 (Q5K9E2; physiological direction left-to-right; by similarity)
- Danio rerio (Zebrafish) (Brachydanio rerio): tut1 (Q4KMD7; by similarity); tent2 (Q503I9); tent5c (Q7ZUP1; physiological direction left-to-right; by similarity)
- Deerpox virus (strain Mule deer/United States/W-848-83/1983) (DPV): PAPL (Q08FW1)
- Deerpox virus (strain W-1170-84) (DPV): PAPL (Q08FE1)
- Dictyostelium discoideum (Social amoeba): papA (Q54J73)
- Eastern equine encephalitis virus (EEEV) (Eastern equine encephalomyelitis virus): (Q66580; by similarity)
- Eastern equine encephalitis virus (strain Florida 91-469) (EEEV) (Eastern equine encephalomyelitis virus): (Q4QXJ8; by similarity)
- Eastern equine encephalitis virus (strain PE-0.0155) (EEEV) (Eastern equine encephalomyelitis virus): (Q306W6; by similarity)
- Eastern equine encephalitis virus (strain PE-3.0815) (EEEV) (Eastern equine encephalomyelitis virus): (Q306W8; by similarity)
- Ectromelia virus (strain Moscow) (ECTV) (Mousepox virus): OPG063 (Q8JLG4; by similarity)
- Eilat virus (EILV): (J9U6E6; by similarity)
- Entamoeba histolytica (strain ATCC 30459 / HM-1:IMSS / ABRM): 16.t00038 (Q51D88)
- Eremothecium gossypii (strain ATCC 10895 / CBS 109.51 / FGSC 9923 / NRRL Y-1056) (Yeast) (Ashbya gossypii): TRF5 (Q9HFW3; by similarity)
- Escherichia coli O157:H7: pcnB (P0ABF3; by sequence model)
- Escherichia coli O6:H1 (strain CFT073 / ATCC 700928 / UPEC): pcnB (P0ABF2; by sequence model)
- Fowlpox virus (FPV): PAPL (P0DTA8)
- Fowlpox virus (strain NVSL) (FPV): PAPL (P0DTA7)
- Gallus gallus (Chicken): TENT5C (Q5ZL95; physiological direction left-to-right; by similarity)
- Getah virus (GETV): (Q5Y389; by similarity)
- Haemophilus influenzae (strain ATCC 51907 / DSM 11121 / KW20 / Rd): pcnB (P44439; by sequence model)
- Horsepox virus (HSPV): OPG063 (Q0GP30; by similarity)
- Lumpy skin disease virus (LSDV): PAPL (Q91MX5)
- Macaca fascicularis (Crab-eating macaque) (Cynomolgus monkey): TENT5C (Q4R8X4; physiological direction left-to-right; by similarity)
- Mayaro virus (strain Brazil) (MAYV): (Q8QZ73; by similarity)
- Middelburg virus: (P03318; by similarity)
- Molluscum contagiosum virus subtype 1 (MOCV) (MCVI): PAPL (Q98199)
- Monkeypox virus (MPXV): OPG063 (A0A7H0DN36; by similarity)
- Myxoma virus (strain Lausanne) (MYXV): PAPL (Q9Q8R9)
- Ndumu virus (NDUV): (H6SU00; by similarity)
- Nile crocodilepox virus (isolate Crocodylus niloticus/Zimbabwe/Ume/2001) (CRV): PAPL (Q070J7)
- O'nyong-nyong virus (strain Gulu) (ONNV): (P13886; by similarity)
- O'nyong-nyong virus (strain Igbo Ora) (ONNV) (Igbo Ora virus): (O90370; by similarity)
- O'nyong-nyong virus (strain SG650) (ONNV): (O90368; by similarity)
- Orf virus (strain NZ2) (OV NZ-2): PAPL (Q2F8F7)
- Rabbit fibroma virus (strain Kasza) (RFV) (Shope fibroma virus (strain Kasza)): PAPL (Q9Q944)
- Rabbitpox virus (strain Utrecht) (RPV): OPG063 (Q6RZP5; by similarity)
- Rattus norvegicus (Rat): Tent5b (B0BNK8; physiological direction left-to-right; by similarity); Tut1 (Q3MHT4; by similarity); Tent2 (Q5U315; by similarity); Tent5c (Q5XIV0; physiological direction left-to-right; by similarity)
- Ross river virus (strain NB5092) (RRV): (P13887; by similarity)
- Ross river virus (strain T48) (RRV): (P13888; by similarity)
- Sagiyama virus (SAGV): (Q9JGL0; by similarity)
- Salmonella typhi: pcnB (Q8Z9C3; by sequence model)
- Salmonella typhimurium (strain LT2 / SGSC1412 / ATCC 700720): pcnB (Q8ZRQ8; by sequence model)
- Semliki forest virus (SFV): (P08411; by similarity)
- Sindbis virus subtype Ockelbo (strain Edsbyn 82-5) (OCKV) (Ockelbo virus): (P27283; by similarity)
- Southern elephant seal virus (SESV): (H6SU02; by similarity)
- Swinepox virus (strain Swine/Nebraska/17077-99/1999) (SWPV): PAPL (Q8V3R4)
- Vaccinia virus (strain Ankara) (VACV): OPG063 (O57184; by similarity)
- Vaccinia virus (strain Copenhagen) (VACV): OPG063 (P21079; by similarity)
- Vaccinia virus (strain Tian Tan) (VACV): OPG063 (Q9JFD9; by similarity)
- Vaccinia virus (strain Western Reserve) (VACV) (Vaccinia virus (strain WR)): OPG063 (P23371)
- Variola virus: OPG063 (P0DOM2; by similarity)
- Variola virus (isolate Human/India/Ind3/1967) (VARV) (Smallpox virus): OPG063 (P0DOM1; by similarity)
- Venezuelan equine encephalitis virus (VEEV): (Q8V294; by similarity)
- Venezuelan equine encephalitis virus (strain 3880) (VEEV): (P36327; by similarity)
- Venezuelan equine encephalitis virus (strain Mena II) (VEEV): (Q9WJC7; by similarity)
- Venezuelan equine encephalitis virus (strain P676) (VEEV): (P36328; by similarity)
- Venezuelan equine encephalitis virus (strain Trinidad donkey) (VEEV): (P27282; by similarity)
- Western equine encephalitis virus (WEEV): (P13896; by similarity)
- Whataroa virus (WHATV): (H6SU08; by similarity)
- Xenopus tropicalis (Western clawed frog) (Silurana tropicalis): tut1 (A9JTS5; by similarity); tent5b (F7E7M3; physiological direction left-to-right; by similarity); tent2 (Q0VFA3)
- Yaba monkey tumor virus (strain VR587) (YMTV): PAPL (Q6TUY0)
- Yaba-like disease virus (YLDV): PAPL (Q9DHT0)

Literature: PMID:13965521, PMID:13819354, PMID:4288534, PMID:14459258

Enzyme classification: EC 2.7.7.19, polynucleotide adenylyltransferase
Gene Ontology function: GO:1990817 poly(A) RNA polymerase activity
Cross-references: EcoCyc POLYNUCLEOTIDE-ADENYLYLTRANSFERASE-RXN; MetaCyc POLYNUCLEOTIDE-ADENYLYLTRANSFERASE-RXN; KEGG R00435
Rhea entry RHEA:11332.
